Insulin signaling pathway
KEGGViewer, a BioJS component to visualize KEGG Pathways. Jose M. Villaveces, et al. F1000Res. 2014;3:43. PMC3954160, F1

( a) KEGGViewer rendering of the insulin signaling pathway. Pathway components can be manually repositioned. Genes and pathways are represented as green and blue boxes respectively while purple dots represent chemical compounds. Relationships represent reactions e.g. activation, inhibtion or phosphorilation. ( b) Zoomed view of the insulin signaling pathway. Condition 1 is selected in the control panel (top right) and the expression range is set to consider expression levels between -0.43 and 0.43 to be non differentially expressed. Genes PPP1CA and PYGB in red are upregulated while GYS1 in blue is downregulated. GSK3B and CALML6 in green are non differentially expressed genes. The purple dot C00369 represents Starch.

Possible Homo sapiens genes, matched automatically to the figure's text: CRK, SLC2A4, CBLC, ACACA, FASN, PRKCI, PKLR, SOCS4, GCK, INS, INSR, TSC2, LIPE, BAD, MTOR, MKNK2, GRB2, HRAS, ARAF, GYS1, GSK3B, PPP1CA, CALML6, PYGB
